Organism: Homo sapiens

## Subunits
Lysine-specific histone demethylase 1A (KDM1A, UniProt O60341), EC 1.-.-.-. Histone demethylase that demethylates both 'Lys-4' (H3K4me) and 'Lys-9' (H3K9me) of histone H3, thereby acting as a coactivator or a corepressor, depending on the context. Acts by oxidizing the substrate by FAD to generate the corresponding imine that is subsequently hydrolyzed. Acts as a corepressor by mediating demethylation of H3K4me, a specific tag for epigenetic transcriptional activation. Demethylates both mono- (H3K4me1) and di-methylated (H3K4me2) H3K4me. May play a role in the repression of neuronal genes. Alone, it is unable to demethylate H3K4me on nucleosomes and requires the presence of RCOR1/CoREST to achieve such activity. Also acts as a coactivator of androgen receptor (ANDR)-dependent transcription, by being recruited to ANDR target genes and mediating demethylation of H3K9me, a specific tag for epigenetic transcriptional repression. The presence of PRKCB in ANDR-containing complexes, which mediates phosphorylation of 'Thr- 6' of histone H3 (H3T6ph), a specific tag that prevents demethylation H3K4me, prevents H3K4me demethylase activity of KDM1A. Demethylates di-methylated 'Lys-370' of p53/TP53 which prevents interaction of p53/TP53 with TP53BP1 and represses p53/TP53-mediated transcriptional activation. Demethylates and stabilizes the DNA methylase DNMT1. Required for gastrulation during embryogenesis
Histone deacetylase 1 (HDAC1, UniProt Q13547), EC 3.5.1.98. Responsible for the deacetylation of lysine residues on the N-terminal part of the core histones (H2A, H2B, H3 and H4). Histone deacetylation gives a tag for epigenetic repression and plays an important role in transcriptional regulation, cell cycle progression and developmental events. Histone deacetylases act via the formation of large multiprotein complexes. Deacetylates SP proteins, SP1 and SP3, and regulates their function. Component of the BRG1-RB1-HDAC1 complex, which negatively regulates the CREST-mediated transcription in resting neurons. Upon calcium stimulation, HDAC1 is released from the complex and CREBBP is recruited, which facilitates transcriptional activation. Deacetylates TSHZ3 and regulates its transcriptional repressor activity. Deacetylates 'Lys-310' in RELA and thereby inhibits the transcriptional activity of NF-kappa-B. Deacetylates NR1D2 and abrogates the effect of KAT5-mediated relieving of NR1D2 transcription repression activity. Component of a RCOR/GFI/KDM1A/HDAC complex that suppresses, via histone deacetylase (HDAC) recruitment, a number of genes implicated in multilineage blood cell development. Involved in CIART-mediated transcriptional repression of the circadian transcriptional activator: CLOCK-ARNTL/BMAL1 heterodimer. Required for the transcriptional repression of circadian target genes, such as PER1, mediated by the large PER complex or CRY1 through histone deacetylation.
REST corepressor 1 (RCOR1, UniProt Q9UKL0). Essential component of the BHC complex, a corepressor complex that represses transcription of neuron-specific genes in non-neuronal cells. The BHC complex is recruited at RE1/NRSE sites by REST and acts by deacetylating and demethylating specific sites on histones, thereby acting as a chromatin modifier. In the BHC complex, it serves as a molecular beacon for the recruitment of molecular machinery, including MeCP2 and SUV39H1, that imposes silencing across a chromosomal interval. Plays a central role in demethylation of Lys-4 of histone H3 by promoting demethylase activity of KDM1A on core histones and nucleosomal substrates. It also protects KDM1A from the proteasome. Component of a RCOR/GFI/KDM1A/HDAC complex that suppresses, via histone deacetylase (HDAC) recruitment, a number of genes implicated in multilineage blood cell development and controls hematopoietic differentiation.

Enzyme or complex: HDAC1-associated core complex cI